Organism: Sulfurovum sp. (strain NBC37-1)

Sub-pathway: L-histidine from 5-phospho-alpha-D-ribose 1-diphosphate
Step 1 of 9: ATP phosphoribosyltransferase, gene hisG (SUN_0424), UniProt A6Q7C5, EC 2.4.2.17
  1-(5-phospho-beta-D-ribosyl)-ATP + diphosphate = 5-phospho-alpha-D-ribose 1-diphosphate + ATP [RHEA:18473]
  Location: Cytoplasm
  Function: Catalyzes the condensation of ATP and 5-phosphoribose 1-diphosphate to form N'-(5'-phosphoribosyl)-ATP (PR-ATP). Has a crucial role in the pathway because the rate of histidine biosynthesis seems to be controlled primarily by regulation of HisG enzymatic activity.
  Evidence for the pathway: by sequence model
Step 4 of 9: 1-(5-phosphoribosyl)-5-[(5-phosphoribosylamino)methylideneamino] imidazole-4-carboxamide isomerase, gene hisA (SUN_1951), UniProt A6QBN6, EC 5.3.1.16
  1-(5-phospho-beta-D-ribosyl)-5-[(5-phospho-beta-D-ribosylamino)methylideneamino]imidazole-4-carboxamide = 5-[(5-phospho-1-deoxy-D-ribulos-1-ylimino)methylamino]-1-(5-phospho-beta-D-ribosyl)imidazole-4-carboxamide [RHEA:15469]
  Location: Cytoplasm
  Evidence for the pathway: by sequence model
Step 5 of 9: Imidazole glycerol phosphate synthase subunit HisF, gene hisF (SUN_2367), UniProt A6QCU4, EC 4.3.2.10
  5-[(5-phospho-1-deoxy-D-ribulos-1-ylimino)methylamino]-1-(5-phospho-beta-D-ribosyl)imidazole-4-carboxamide + L-glutamine = D-erythro-1-(imidazol-4-yl)glycerol 3-phosphate + 5-amino-1-(5-phospho-beta-D-ribosyl)imidazole-4-carboxamide + L-glutamate + H(+) [RHEA:24793]
  Location: Cytoplasm
  Function: IGPS catalyzes the conversion of PRFAR and glutamine to IGP, AICAR and glutamate. The HisF subunit catalyzes the cyclization activity that produces IGP and AICAR from PRFAR using the ammonia provided by the HisH subunit.
  Evidence for the pathway: by sequence model
Step 6 of 9: Imidazoleglycerol-phosphate dehydratase, gene hisB (SUN_1227), UniProt A6Q9M2, EC 4.2.1.19
  D-erythro-1-(imidazol-4-yl)glycerol 3-phosphate = 3-(imidazol-4-yl)-2-oxopropyl phosphate + H2O [RHEA:11040]
  Location: Cytoplasm
  Evidence for the pathway: by sequence model
Step 7 of 9: Histidinol-phosphate aminotransferase, gene hisC (SUN_2056), UniProt A6QBY8, EC 2.6.1.9
  L-histidinol phosphate + 2-oxoglutarate = 3-(imidazol-4-yl)-2-oxopropyl phosphate + L-glutamate [RHEA:23744]
  Cofactors: pyridoxal 5'-phosphate
  Evidence for the pathway: by sequence model

Pathway: L-histidine biosynthesis (amino-acid biosynthesis) in Sulfurovum sp. (strain NBC37-1).
